Curated chemical-gene interactions, Comparative Toxicogenomics Database
Organism: Rattus norvegicus

The compound results in decreased expression of mRNA:
- Mir140 (PMID 32062618)
- Mir199a2 (PMID 33166664)
- Mir205 (PMID 34078833)
- Mir30c1 (PMID 34217758)

Interactions in context:
- [the compound results in decreased expression of MIR30C1 mRNA] inhibits the reaction [[[Oxygen deficiency co-treated with Blood Glucose deficiency] co-treated with [Oxygen co-treated with Blood Glucose]] results in decreased expression of BACH1 mRNA] (PMID 34217758)
- [the compound results in decreased expression of MIR30C1 mRNA] inhibits the reaction [[[Oxygen deficiency co-treated with Blood Glucose deficiency] co-treated with [Oxygen co-treated with Blood Glucose]] results in decreased expression of BACH1 protein] (PMID 34217758)
- [the compound results in decreased expression of MIR30C1 mRNA] inhibits the reaction [[Oxygen deficiency co-treated with Oxygen] results in decreased expression of BACH1 mRNA] (PMID 34217758)
- [the compound results in decreased expression of MIR30C1 mRNA] inhibits the reaction [[Oxygen deficiency co-treated with Oxygen] results in decreased expression of BACH1 protein] (PMID 34217758)
- [the compound results in decreased expression of MIR140 mRNA] inhibits the reaction [Isoflurane results in decreased expression of BCL2 protein] (PMID 32062618)
- [the compound results in decreased expression of MIR140 mRNA] inhibits the reaction [Isoflurane results in increased expression of CASP3 protein modified form] (PMID 32062618)
- [the compound results in decreased expression of MIR205 mRNA] inhibits the reaction [[Oxygen deficiency co-treated with Blood Glucose deficiency] results in increased expression of CASP3 protein modified form] (PMID 34078833)
- [the compound results in decreased expression of MIR205 mRNA] promotes the reaction [Remifentanil inhibits the reaction [[Oxygen co-treated with Dithionite] results in increased expression of CASP3 protein modified form]] (PMID 34078833)
- [the compound results in decreased expression of MIR205 mRNA] promotes the reaction [Remifentanil inhibits the reaction [[Oxygen deficiency co-treated with Blood Glucose deficiency] results in increased expression of CASP3 protein modified form]] (PMID 34078833)
- [the compound results in decreased expression of MIR30C1 mRNA] promotes the reaction [[Oxygen deficiency co-treated with Oxygen] results in increased activity of CASP3 protein] (PMID 34217758)
- [the compound results in decreased expression of MIR30C1 mRNA] inhibits the reaction [[[Oxygen deficiency co-treated with Blood Glucose deficiency] co-treated with [Oxygen co-treated with Blood Glucose]] results in increased expression of HMOX1 protein] (PMID 34217758)
- [the compound results in decreased expression of MIR30C1 mRNA] inhibits the reaction [[Oxygen deficiency co-treated with Oxygen] results in increased expression of HMOX1 protein] (PMID 34217758)
- [the compound results in decreased expression of MIR30C1 mRNA] promotes the reaction [[[Oxygen deficiency co-treated with Blood Glucose deficiency] co-treated with [Oxygen co-treated with Blood Glucose]] results in increased expression of IL1B protein] (PMID 34217758)
- [the compound results in decreased expression of MIR30C1 mRNA] promotes the reaction [[[Oxygen deficiency co-treated with Blood Glucose deficiency] co-treated with [Oxygen co-treated with Blood Glucose]] results in increased expression of IL6 protein] (PMID 34217758)
- [the compound results in decreased expression of MIR199A2 mRNA] inhibits the reaction [Lidocaine results in decreased expression of MBP mRNA] (PMID 33166664)
- [the compound results in decreased expression of MIR199A2 mRNA] inhibits the reaction [Lidocaine results in decreased expression of MBP protein] (PMID 33166664)
- [the compound results in decreased expression of MIR140 mRNA] inhibits the reaction [Isoflurane results in increased expression of MIR140 mRNA] (PMID 32062618)
- [the compound results in decreased expression of MIR140 mRNA] inhibits the reaction [Streptozocin results in decreased expression of SNX12 protein] (PMID 32062618)
- [the compound results in decreased expression of MIR199A2 mRNA] inhibits the reaction [Lidocaine results in decreased expression of MOG mRNA] (PMID 33166664)
- [the compound results in decreased expression of MIR199A2 mRNA] inhibits the reaction [Lidocaine results in decreased expression of MYRF mRNA] (PMID 33166664)
- [the compound results in decreased expression of MIR199A2 mRNA] inhibits the reaction [Lidocaine results in decreased expression of MYRF protein] (PMID 33166664)
- [the compound results in decreased expression of MIR199A2 mRNA] inhibits the reaction [Lidocaine results in decreased expression of PLP1 mRNA] (PMID 33166664)
- [the compound results in decreased expression of MIR205 mRNA] inhibits the reaction [[Oxygen deficiency co-treated with Blood Glucose deficiency] results in decreased expression of PINK1 protein] (PMID 34078833)
- [the compound results in decreased expression of MIR205 mRNA] inhibits the reaction [[Oxygen deficiency co-treated with Blood Glucose deficiency] results in increased expression of MIR205 mRNA] (PMID 34078833)
- [the compound results in decreased expression of MIR205 mRNA] promotes the reaction [Remifentanil inhibits the reaction [[Oxygen deficiency co-treated with Blood Glucose deficiency] results in decreased expression of PINK1 protein]] (PMID 34078833)
- [the compound results in decreased expression of MIR205 mRNA] promotes the reaction [Remifentanil inhibits the reaction [[Oxygen deficiency co-treated with Blood Glucose deficiency] results in increased expression of MIR205 mRNA]] (PMID 34078833)
- [the compound results in decreased expression of MIR205 mRNA] which results in increased susceptibility to Remifentanil (PMID 34078833)
- [the compound results in decreased expression of MIR30C1 mRNA] inhibits the reaction [[[Oxygen deficiency co-treated with Blood Glucose deficiency] co-treated with [Oxygen co-treated with Blood Glucose]] results in increased expression of MIR30C1 mRNA] (PMID 34217758)
- [the compound results in decreased expression of MIR30C1 mRNA] inhibits the reaction [[[Oxygen deficiency co-treated with Blood Glucose deficiency] co-treated with [Oxygen co-treated with Blood Glucose]] results in increased expression of NQO1 protein] (PMID 34217758)
- [the compound results in decreased expression of MIR30C1 mRNA] inhibits the reaction [[Oxygen deficiency co-treated with Oxygen] affects the localization of and results in increased activity of NFE2L2 protein] (PMID 34217758)
- [the compound results in decreased expression of MIR30C1 mRNA] inhibits the reaction [[Oxygen deficiency co-treated with Oxygen] results in increased expression of NQO1 protein] (PMID 34217758)
- [the compound results in decreased expression of MIR30C1 mRNA] promotes the reaction [[[Oxygen deficiency co-treated with Blood Glucose deficiency] co-treated with [Oxygen co-treated with Blood Glucose]] results in increased expression of TNF protein] (PMID 34217758)

Effects on cell and tissue processes:
- [the compound results in decreased expression of MIR199A2 mRNA] inhibits the reaction [Lidocaine results in decreased behavioral response to pain], in Body Regions (PMID 33166664)
- [the compound results in decreased expression of MIR199A2 mRNA] inhibits the reaction [Lidocaine results in decreased central nervous system myelin maintenance], in Spinal Cord (PMID 33166664)
- [the compound results in decreased expression of MIR30C1 mRNA] promotes the reaction [[[Oxygen deficiency co-treated with Blood Glucose deficiency] co-treated with [Oxygen co-treated with Blood Glucose]] results in increased lipid oxidation], in Myocardium (PMID 34217758)
- [the compound results in decreased expression of MIR30C1 mRNA] promotes the reaction [[[[Oxygen deficiency co-treated with Blood Glucose deficiency] co-treated with [Oxygen co-treated with Blood Glucose]] results in increased lipid oxidation] which results in increased abundance of Malondialdehyde], in Myocardium (PMID 34217758)
- [the compound results in decreased expression of MIR30C1 mRNA] promotes the reaction [[Oxygen deficiency co-treated with Oxygen] results in increased lipid oxidation], in Myocytes, Cardiac (PMID 34217758)
- [the compound results in decreased expression of MIR30C1 mRNA] promotes the reaction [[[Oxygen deficiency co-treated with Oxygen] results in increased lipid oxidation] which results in increased abundance of Malondialdehyde], in Myocytes, Cardiac (PMID 34217758)
- [the compound results in decreased expression of MIR205 mRNA] promotes the reaction [Remifentanil inhibits the reaction [[Oxygen co-treated with Dithionite] results in increased negative regulation of cell population proliferation]], in Myocytes, Cardiac (PMID 34078833)
- [the compound results in decreased expression of MIR30C1 mRNA] promotes the reaction [[Oxygen deficiency co-treated with Oxygen] results in increased negative regulation of cell population proliferation], in Myocytes, Cardiac (PMID 34217758)
- [the compound results in decreased expression of MIR30C1 mRNA] promotes the reaction [[[Oxygen deficiency co-treated with Blood Glucose deficiency] co-treated with [Oxygen co-treated with Blood Glucose]] results in increased negative regulation of superoxide dismutase activity], in Myocardium (PMID 34217758)
- [the compound results in decreased expression of MIR30C1 mRNA] promotes the reaction [[Oxygen deficiency co-treated with Oxygen] results in increased negative regulation of superoxide dismutase activity], in Myocytes, Cardiac (PMID 34217758)
- [the compound results in decreased expression of MIR205 mRNA] promotes the reaction [Remifentanil inhibits the reaction [[Oxygen co-treated with Dithionite] results in increased positive regulation of apoptotic process]], in Myocytes, Cardiac (PMID 34078833)
- [the compound results in decreased expression of MIR30C1 mRNA] promotes the reaction [[[Oxygen deficiency co-treated with Blood Glucose deficiency] co-treated with [Oxygen co-treated with Blood Glucose]] results in increased positive regulation of apoptotic process], in Myocardium (PMID 34217758)
- [the compound results in decreased expression of MIR30C1 mRNA] promotes the reaction [[Oxygen deficiency co-treated with Oxygen] results in increased positive regulation of apoptotic process], in Myocytes, Cardiac (PMID 34217758)
- [the compound results in decreased expression of MIR205 mRNA] inhibits the reaction [[Oxygen deficiency co-treated with Blood Glucose deficiency] results in increased positive regulation of cytolysis], in Myocardium (PMID 34078833)
- [the compound results in decreased expression of MIR205 mRNA] promotes the reaction [Remifentanil inhibits the reaction [[Oxygen deficiency co-treated with Blood Glucose deficiency] results in increased positive regulation of cytolysis]], in Myocardium (PMID 34078833)
- [the compound results in decreased expression of MIR30C1 mRNA] promotes the reaction [[[Oxygen deficiency co-treated with Blood Glucose deficiency] co-treated with [Oxygen co-treated with Blood Glucose]] results in increased positive regulation of cytolysis], in Myocardium (PMID 34217758)
- [the compound results in decreased expression of MIR30C1 mRNA] promotes the reaction [[Oxygen deficiency co-treated with Oxygen] results in increased positive regulation of cytolysis], in Myocytes, Cardiac (PMID 34217758)
- [the compound results in decreased expression of MIR30C1 mRNA] inhibits the reaction [[[Oxygen deficiency co-treated with Blood Glucose deficiency] co-treated with [Oxygen co-treated with Blood Glucose]] results in increased positive regulation of protein localization to nucleus], in Myocardium (PMID 34217758)
- [the compound results in decreased expression of MIR30C1 mRNA] inhibits the reaction [[[[Oxygen deficiency co-treated with Blood Glucose deficiency] co-treated with [Oxygen co-treated with Blood Glucose]] results in increased positive regulation of protein localization to nucleus] which affects the localization of NFE2L2 protein], in Myocardium (PMID 34217758)
- [the compound results in decreased expression of MIR30C1 mRNA] inhibits the reaction [[Oxygen deficiency co-treated with Oxygen] results in increased positive regulation of protein localization to nucleus], in Myocytes, Cardiac (PMID 34217758)
- [the compound results in decreased expression of MIR30C1 mRNA] inhibits the reaction [[[Oxygen deficiency co-treated with Oxygen] results in increased positive regulation of protein localization to nucleus] which affects the localization of NFE2L2 protein], in Myocytes, Cardiac (PMID 34217758)
- [the compound results in decreased expression of MIR30C1 mRNA] promotes the reaction [[[Oxygen deficiency co-treated with Blood Glucose deficiency] co-treated with [Oxygen co-treated with Blood Glucose]] results in increased positive regulation of reactive oxygen species biosynthetic process], in Myocardium (PMID 34217758)
- [the compound results in decreased expression of MIR30C1 mRNA] promotes the reaction [[Oxygen deficiency co-treated with Oxygen] results in increased positive regulation of reactive oxygen species biosynthetic process], in Myocytes, Cardiac (PMID 34217758)
- [the compound results in decreased expression of MIR140 mRNA] promotes the reaction [Streptozocin results in decreased psychomotor behavior], in Body Regions (PMID 32062618)
- [the compound results in decreased expression of MIR30C1 mRNA] which results in increased response to ischemia, in Myocardium (PMID 34217758)
- [[the compound results in decreased expression of MIR30C1 mRNA] which results in increased response to ischemia] results in increased susceptibility to [[Oxygen deficiency co-treated with Blood Glucose deficiency] co-treated with [Oxygen co-treated with Blood Glucose]], in Myocardium (PMID 34217758)

Compound: Antagomirs (MeSH D000070416)
